MIBiG BGC0000926: rhizocticin A

Organism: Bacillus subtilis subsp. spizizenii ATCC 6633 (NCBI taxon 703612)
Biosynthetic class: other
Locus: FJ935779.1, positions 13953-26676
Annotation: completeness unknown, quality questionable.

Compounds
rhizocticin A: C11H22N5O6P, 351.1308 Da; SMILES N[C@@H](CCCNC(N)=N)C(=O)N[C@@H](\C=C/CP(O)(O)=O)C(O)=O; bioactivity: antifungal; database ids npatlas:NPA017327

Genes, in cluster order
rhiA (ADB43066.1; 296 aa, - strand): putative transcriptional regulator. predicted role: regulatory
rhiB (ADB43067.1; 433 aa, + strand): putative threonine synthase. predicted role: biosynthetic; domains PALP
rhiC (ADB43068.1; 408 aa, + strand): putative amino acid ligase of ATP-grasp superfamily. predicted role: biosynthetic, additional; domains ATP-grasp_3, ATP-grasp
rhiD (ADB43069.1; 407 aa, + strand): putative permease of major facilitator superfamily. predicted role: transport
rhiE (ADB43070.1; 167 aa, + strand): putative phosphonopyruvate decarboxylase alpha subunit. predicted role: biosynthetic; domains TPP_enzyme_N
rhiF (ADB43071.1; 186 aa, + strand): putative phosphonopyruvate decarboxylase beta subunit. predicted role: biosynthetic; domains TPP_enzyme_C
rhiG (ADB43072.1; 337 aa, + strand): putative aldolase class II. predicted role: biosynthetic; domains HMGL-like
rhiH (ADB43073.1; 296 aa, + strand): phosphoenolpyruvate phosphomutase. predicted role: biosynthetic; domains phosphonates, phosphonates-like, PEP_mutase
rhiI (ADB43074.1; 362 aa, + strand): hypothetical protein
rhiN (ADB43075.1; 132 aa, + strand): hypothetical YjbQ-like protein
rhiJ (ADB43076.1; 393 aa, + strand): hypothetical aminotransferase. predicted role: biosynthetic; domain order Aminotran_5
rhiK (ADB43077.1; 85 aa, + strand): putative glutaredoxin. predicted role: biosynthetic, additional; domains GST_N_3
rhiL (ADB43078.1; 215 aa, + strand): hypothetical protein. predicted role: biosynthetic; domains Metallophos_2
rhiM (ADB43079.1; 413 aa, + strand): putative amino acid ligase of ATP-grasp superfamily. predicted role: biosynthetic, additional; domains ATP-grasp

References: PMID 20142038